Organism: Homo sapiens

Subunits
Integrin alpha-4 (ITGA4, UniProt P13612). Integrins alpha-4/beta-1 (VLA-4) and alpha-4/beta-7 are receptors for fibronectin. They recognize one or more domains within the alternatively spliced CS-1 and CS-5 regions of fibronectin. They are also receptors for VCAM1. Integrin alpha-4/beta-1 recognizes the sequence Q-I-D-S in VCAM1. Integrin alpha-4/beta-7 is also a receptor for MADCAM1. It recognizes the sequence L-D-T in MADCAM1. On activated endothelial cells integrin VLA-4 triggers homotypic aggregation for most VLA-4-positive leukocyte cell lines. It may also participate in cytolytic T-cell interactions with target cells.
Integrin beta-1 (ITGB1, UniProt P05556)
Junctional adhesion molecule B (JAM2, UniProt P57087). May play a role in the processes of lymphocyte homing to secondary lymphoid organs.

Enzyme or complex: ITGA4-ITGB1-JAM2 complex